MNXR165874: dolichyl-phosphate-mannose--protein mannosyltransferase

Reaction: 3-O-(alpha-D-mannosyl)-L-seryl-[protein] + a di-trans,poly-cis-dolichyl phosphate = L-seryl-[protein] + a di-trans,poly-cis-dolichyl beta-D-mannosyl phosphate
Not balanced or not checked.
EC numbers: 2.4.1.109 (dolichyl-phosphate-mannose--protein mannosyltransferase)

The same reaction in each source database:
- Rhea 17377: a di-trans,poly-cis-dolichyl beta-D-mannosyl phosphate + L-seryl-[protein] = 3-O-(alpha-D-mannosyl)-L-seryl-[protein] + a di-trans,poly-cis-dolichyl phosphate + H(+)
